One subsystem of iLF82_1304, a genome-scale metabolic model of Escherichia coli LF82: 2 reactions and 6 genes.

1. Phosphoethanolamine lipid IVa transport via vector periplasm to extracellular
   Periplasmic lipid A binding protein + 1' Phosphoethanolamin lipidIVa → 1' Phosphoethanolamin lipidIVa  (periplasm)
   Genes: (lptB and yjgP and yjgQ) or (lptB and yjgP and yjgQ and yrbK)
   MetaNetX MNXR138264

2. Phosphoethanolamine lipid IVa transport via vector periplasm to extracellular
   1' Phosphoethanolamin lipidIVa [periplasm] → Periplasmic lipid A binding protein [periplasm] + 1' Phosphoethanolamin lipidIVa [extracellular space]
   Genes: imp and rlpB
   MetaNetX MNXR138265

Genes: lptB, yjgP, yjgQ, yrbK, imp, rlpB

Subsystem: Lipopolysaccharide Biosynthesis Recycling